Organism: Pseudomonas aeruginosa PAO1
Location: Cytoplasmic
General function: cellular protein metabolic process, translation
Specific function: structural constituent of ribosome

Protein: 50S ribosomal protein L36 ribosomal protein B (rpmJ, PA4242)